Prohydrojasmon
KEGG compound C18538

Properties:
  Formula: C15H26O3
  Exact mass: 254.1882
  Mol weight: 254.36

Classification:
  Pesticides > Pesticides > Plant growth regulators > Others

Cross-references:
  CAS: 178602-66-9
  PubChem: 124489212
  ChEBI: 81814
